# Estrogens, esterified (USP)
KEGG drug D04071
Also called: Amnestrogen (TN); Menest (TN)

Efficacy:
* Replenisher (estrogen), Estrogen receptor agonist

Diseases:
* Breast cancer
* Prostatic carcinoma

Targets:
* NR3A (ESR)

Pathways of the targets:
* Estrogen signaling pathway (hsa04915)

Class:
* Hormonal agent
* DG01986  Estrogen
* DG01584  Estrogen receptor agonist

Classification:
* USP drug classification > Hormonal Agents, Stimulant/Replacement/Modifying (Sex Hormones/Modifiers) > Estrogens > Esterified Estrogens
* Drug groups > Hormonal agent > DG01986  Estrogen
* Drug groups > Hormonal agent > DG01584  Estrogen receptor agonist
* Drug classes > Endocrine and hormonal agent > DG01986  Estrogen
* Drug classes > Endocrine and hormonal agent > DG01584  Estrogen receptor agonist
* Target-based classification of drugs > Nuclear receptors > Estrogen like receptors > Estrogen receptor > NR3A (ESR)

Comment:
* Component of Menrium 10-4 (TN)

Cross-references:
* PubChem: 47206027
